Protein: MAF (MAF bZIP transcription factor)
Species: Homo sapiens
Database: PhosphoSitePlus regulatory sites
Protein type: Cell development/differentiation; DNA-binding; Oncoprotein; Transcription factor; Tumor suppressor
UniProt: O75444

Modified sites with a known effect (8):
- S15 phosphorylation: SNSDLPTsPLAMEYV | process: transcription, altered | note: sites behave in a dramatic cell type-specific manner | PMID 17897790
- Y21 phosphorylation: TSPLAMEyVNDFDLM | function: activity, induced; molecular association, regulation | process: transcription, induced | other binding: DNA (induced) | note: Interacts with IL-4 promoter and  transactivates IL-4 | PMID 22798672
- S70 phosphorylation: PCSSVPPsPSFSAPS | process: transcription, altered | note: sites behave in a dramatic cell type-specific manner | PMID 17897790
- K85 ubiquitylation: PGSGSEQkAHLEDYY | function: protein degradation; protein stabilization | process: cell growth, inhibited; transcription, induced | PMID 25448412; 26825710
- Y92 phosphorylation: KAHLEDYyWMTGYPQ | domain Maf_N | function: activity, induced; molecular association, regulation | process: transcription, induced | other binding: DNA (induced) | note: Interacts with IL-4 promoter and  transactivates IL-4 | PMID 22798672
- Y131 phosphorylation: LQGGFDGyARGAQQL | function: activity, induced; molecular association, regulation | process: transcription, induced | other binding: DNA (induced) | note: Interacts with IL-4 promoter and  transactivates IL-4 | PMID 22798672
- K297 ubiquitylation: KQKRRTLkNRGYAQS | domain bZIP_Maf | function: protein degradation | process: cell growth, inhibited | PMID 26825710
- K350 ubiquitylation: AYKEKYEkLVSSGFR | domain bZIP_Maf | function: protein stabilization | process: transcription, induced | PMID 25448412
